MNXR180218: RXN0-746

Reaction: GTP + Reduced flavodoxin = dGTP + Oxidized flavodoxin + H2O
Not balanced or not checked.
Compounds:
- GTP (MNXM1103553; chebi:37565), C10H12N5O14P3, charge -4, SMILES NC1=NC2=C(N=CN2[C@@H]2O[C@H](COP(=O)([O-])OP(=O)([O-])OP(=O)([O-])[O-])[C@@H](O)[C@H]2O)C(=O)N1
- Reduced flavodoxin (MNXM727504; seedM:cpd12173)
- dGTP (MNXM344; chebi:61429), C10H12N5O13P3, charge -4, SMILES NC1=NC2=C(N=CN2[C@H]2C[C@H](O)[C@@H](COP(=O)([O-])OP(=O)([O-])OP(=O)([O-])[O-])O2)C(=O)N1
- Oxidized flavodoxin (MNXM727220; seedM:cpd12207)
- H2O (WATER; mnx:WATER), H2O, charge 0, SMILES [H]O[H]

The same reaction in each source database:
- ModelSEED rxn32799 (RXN0-746; rxn1441_v): GTP + 2 H+ + Reduced flavodoxin = H2O + dGTP + Oxidized flavodoxin
- ModelSEED rxn32800 (RXN0-746; rxn1441_p): GTP + 2 H+ + Reduced flavodoxin = H2O + dGTP + Oxidized flavodoxin
- ModelSEED rxn32801 (RXN0-746; rxn1441_m): GTP + 2 H+ + Reduced flavodoxin = H2O + dGTP + Oxidized flavodoxin
- ModelSEED rxn32806 (RXN0-746; rxn1441_c): GTP + 2 H+ + Reduced flavodoxin = H2O + dGTP + Oxidized flavodoxin
